Colitis-associated colon cancer (SBML model, repository soli/trap-spaces-as-siphons)

Publication: PMID 26446703

This model looks at the development of colitis-associated colon cancer in order investigate the mechanism behind inflammation-associated tumorigenesis. Dynamic simulations reveal that P53, MDM2, and AKT may constitute a core network responsible for the malignant transformation of colon epithelial cells in a pro-tumor inflammatory environment. This model can aid in furthering mechanistic studies on colitis-associated colon cancer in addition to identifying novel cancer therapies.

Compartments: extracellular; cytosol

Species
- APC: symbol S_66; in extracellular; fixed. adenomatous polyposis coli UniProt ID: P25054 Gene Name: APC Gene ID: 324 To represent premalignant IECs, APC should be set to "on" since premalignant IECs constantly express APC to supress β-catenin signaling.
- SMASE: symbol S_1; in cytosol; initial 0; levels 0-1. sphingomyelin phosphodiesterase 1, acid lysosomal / sphingomyelin phosphodiesterase 2, neutral membrane (neutral sphingomyelinase) / sphingomyelin phosphodiesterase 4, neutral membrane (neutral sphingomyelinase-3) Gene Name: SMPD1/SMPD2/SMPD4 UniProt ID: P17405/ O60906/Q9NXE4 Gene ID: 6609/6610/55627
- FAS: symbol S_2; in cytosol; initial 0; levels 0-1. Fas (TNF receptor superfamily, member 6) Gene Name: FAS UniProt ID: P25445
- GSK3B: symbol S_3; in cytosol; initial 0; levels 0-1. glycogen synthase kinase 3 beta Gene Name: GSK3B UniProt ID: P49841
- ROS: symbol S_4; in cytosol; initial 0; levels 0-1. reactive oxygen species
- ASK1: symbol S_5; in cytosol; initial 0; levels 0-1. apoptosis signal-regulating kinase 1 (also known as mitogen-activated Gene Name: MAP3K5 UniProt ID: Q99683 Gene ID: 4217
- JNK: symbol S_6; in cytosol; initial 0; levels 0-1. mitogen-activated protein kinase 8 Gene Name: MAPK8 UniProt ID: P45983 Gene ID: 5599
- Proliferation: symbol S_7; in cytosol; initial 0; levels 0-1. This node represents rapid cellular division.
- BCL2: symbol S_8; in cytosol; initial 0; levels 0-1. B-cell CLL/lymphoma 2 Gene Name: BCL2 UniProt ID: P10415 Gene ID: 596
- MDM2: symbol S_9; in cytosol; initial 0; levels 0-1. Mdm2, p53 E3 ubiquitin protein ligase homolog (mouse) Gene Name: MDM2 UniProt ID: Q00987 Gene ID: 4193
- CASP9: symbol S_10; in cytosol; initial 0; levels 0-1. caspase 9, apoptosis-related cysteine peptidase Gene Name: CASP9 UniProt ID: P55211 Gene ID: 842
- BAX: symbol S_11; in cytosol; initial 0; levels 0-1. BCL2-associated X protein Gene Name: BAX UniProt ID: Q07812 Gene ID: 581
- P53: symbol S_12; in cytosol; initial 0; levels 0-1. tumor protein p53 Gene Name: TP53 UniProt ID: P04637 Gene ID: 7157
- CCL2: symbol S_13; in cytosol; initial 0; levels 0-1. chemokine (C-C motif) ligand 2 Gene Name: CCL2 UniProt: P13500 Gene ID: 6347
- IKB: symbol S_14; in cytosol; initial 0; levels 0-1. nuclear factor of kappa light polypeptide gene enhancer in B-cells inhibitor, alpha/beta Gene ID: 4792/4793 Gene Name: NFKBIA/NFKBIB UniProt ID: P25963/Q15653
- TNFR: symbol S_15; in cytosol; initial 0; levels 0-1. tumor necrosis factor receptor superfamily, member 1A Gene Name: TNFRSF1A UniProt ID: P19438 Gene ID: 7132
- COX2: symbol S_16; in cytosol; initial 0; levels 0-1. prostaglandin-endoperoxide synthase 2 (prostaglandin G/H synthase and cyclooxygenase) Gene Name: PTGS2 UniProt ID: P35354 Gene ID: 5743
- SOD: symbol S_17; in cytosol; initial 0; levels 0-1. superoxide dismutase 1, soluble / superoxide dismutase 2, mitochondrial (also known as Cu/ZN-SOD and Mn-SOD) Gene Name: SOD1/SOD2 UniProt ID: P00441/ P04179 Gene ID: 6647/6648
- FADD : symbol S_18; in cytosol; initial 0; levels 0-1. Fas (TNFRSF6)-associated via death domain Gene Name: FADD UniProt ID: Q13158 Gene ID: 8772
- IKK: symbol S_19; in cytosol; initial 0; levels 0-1. conserved helix–loop–helix ubiquitous kinase / inhibitor of kappa light polypeptide gene enhancer in B-cells, kinase beta (also known as IKK-alpha and IKK-beta) Gene Name: CHUK/IKBKB UniProt ID: O15111/ O14920 Gene ID: 1147/3551
- IL6: symbol S_20; in cytosol; initial 0; levels 0-1. interleukin 6 (interferon, beta 2) Gene Name: IL6 UniProt ID: P05231 Gene ID: 3569
- IL10: symbol S_21; in cytosol; initial 0; levels 0-1. interleukin 10 Gene Name: IL10 UniProt ID: P22301 Gene ID: 3586
- PTEN: symbol S_22; in cytosol; initial 0; levels 0-1. phosphatase and tensin homolog Gene Name: PTEN UniProt ID: P60484 Gene ID: 5728
- MEK: symbol S_23; in cytosol; initial 0; levels 0-1. mitogen-activated protein kinase kinase 1 / mitogen-activated protein kinase kinase 2 (also known as MEK1 and MEK2) Gene Name: MAP2K1/MAP2K2 UniProt ID: Q02750/P36507 Gene ID: 5604/5605
- MOMP: symbol S_24; in cytosol; initial 0; levels 0-1. mitochondrial outer membrane permeabilization
- RAF: symbol S_25; in cytosol; initial 0; levels 0-1. v-raf-1 murine leukemia viral oncogene homolog 1 Gene Name: RAF1 UniProt ID: P04049 Gene ID: 5894
- IFNG: symbol S_26; in cytosol; initial 0; levels 0-1. interferon, gamma Gene Name: IFNG UniProt ID: P01579 Gene ID: 3458
- CTL: symbol S_27; in cytosol; initial 0; levels 0-1. CD8+ cytotoxtic lymphocyte
- CYTC: symbol S_28; in cytosol; initial 0; levels 0-1. cytochrome c, somatic Gene Name: CYCS UniProt ID: P99999 Gene ID: 54205
- TBID: symbol S_29; in cytosol; initial 0; levels 0-1. Truncated BH3 interacting domain death agonist Gene Name: BID UniProt ID: P55957 Gene ID: 637
- CYCLIND1: symbol S_30; in cytosol; initial 0; levels 0-1. cyclin D1 Gene Name: CCND1 UniProt ID: P24385 Gene ID: 595
- PI3K: symbol S_31; in cytosol; initial 0; levels 0-1. phosphoinositide-3-kinase, catalytic, alpha polypeptide / phosphoinositide-3-kinase, catalytic, beta polypeptide Gene Name: PIK3CA/PIK3CB UniProt ID: P42336/ P42338 Gene ID: 5290/5291
- RAS: symbol S_32; in cytosol; initial 0; levels 0-1. v-Ki-ras2 Kirsten rat sarcoma viral oncogene homolog / v-Ha-ras Harvey rat sarcoma viral oncogene homolog Gene Name: KRAS/HRAS UniProt ID: P01116/P01112 Gene ID: 3845/3265
- EP2: symbol S_33; in cytosol; initial 0; levels 0-1. prostaglandin E receptor 2 (subtype EP2), 53kDa Gene Name: PTGER2 UniProt ID: P43116 Gene ID: 5732
- MEKK1: symbol S_34; in cytosol; initial 0; levels 0-1. mitogen-activated protein kinase kinase kinase 1, E3 ubiquitin protein ligase Gene Name: MAP3K1 UniProt ID: Q13233 Gene ID: 4214
- CASP3: symbol S_35; in cytosol; initial 0; levels 0-1. caspase 3, apoptosis-related cysteine peptidase Gene Name: CASP3 UniProt ID: P42574 Gene ID: 836
- IAP: symbol S_36; in cytosol; initial 0; levels 0-1. X-linked inhibitor of apoptosis / baculoviral IAP repeat containing 3 / baculoviral IAP repeat containing 2 Gene ID: 331/330/329 Gene Name: XIAP/BIRC3/BIRC2 UniProt ID: P98170/Q13489/Q13490
- SMAD7: symbol S_37; in cytosol; initial 0; levels 0-1. SMAD family member 7 Gene Name: SMAD7 UniProt ID: O15105 Gene ID: 4092
- JUN: symbol S_38; in cytosol; initial 0; levels 0-1. jun proto-oncogene Gene Name: JUN UniProt ID: P05412 Gene ID: 3725
- BCATENIN: symbol S_39; in cytosol; initial 0; levels 0-1. beta-catenin Gene Name: CTNNB1 UniProt ID: P35222 Gene ID: 1499
- JAK: symbol S_40; in cytosol; initial 0; levels 0-1. Janus kinase 2 Gene Name: JAK2 UniProt ID: O60674 Gene ID: 3717
- SMAD: symbol S_41; in cytosol; initial 0; levels 0-1. SMAD family member 2/3/4 Gene Name: SMAD2/SMAD3/SMAD4 UniProt ID: Q15796/P84022/Q13485 Gene ID: 4087
- AKT: symbol S_42; in cytosol; initial 0; levels 0-1. v-akt murine thymoma viral oncogene homolog 1 / v-akt murine thymoma viral oncogene homolog 2 Gene ID: 207/208 Gene Name: AKT1/AKT2 UniProt ID: P31749
- CFLIP: symbol S_43; in cytosol; initial 0; levels 0-1. CASP8 and FADD-like apoptosis regulator Gene Name: CFLAR UniProt ID: O15519 Gene ID: 8837
- TGFR: symbol S_44; in cytosol; initial 0; levels 0-1. transforming growth factor, beta receptor II (70/80kDa) Gene Name: TGFBR2 UniProt ID: P37173 Gene ID: 7048
- CERAMIDE: symbol S_45; in cytosol; initial 0; levels 0-1. ceramide
- NFKB: symbol S_46; in cytosol; initial 0; levels 0-1. nuclear factor of kappa light polypeptide gene enhancer in B-cells 1 (p105) / nuclear factor of kappa light polypeptide gene enhancer in B-cells 2 (p49/p100) / v-rel reticuloendotheliosis viral oncogene homolog A, nuclear factor of kappa light polypeptide gene enhancer in B-cells 3, p65 (avian) UniProt ID: P19838/Q00653/Q04206 Gene ID: 4790/4791/5970 Gene Name: NFKB1/NFKB2/RELA
- Apoptosis: symbol S_47; in cytosol; initial 0; levels 0-1. This node represents programmed cell death, also known as apoptosis.
- TH2: symbol S_48; in cytosol; initial 0; levels 0-1. type 2 T helper cells
- CASP8: symbol S_49; in cytosol; initial 0; levels 0-1. caspase 8, apoptosis-related cysteine peptidase Gene Name: CASP8 UniProt ID: Q14790 Gene ID: 841
- SOCS: symbol S_50; in cytosol; initial 0; levels 0-1. suppressor of cytokine signaling 1 Gene Name: SOCS1 UniProt ID: O15524 Gene ID: 8651
- PGE2: symbol S_51; in cytosol; initial 0; levels 0-1. prostaglandin E2
- ERK: symbol S_52; in cytosol; initial 0; levels 0-1. mitogen-activated protein kinase 1/ mitogen-activated protein kinase 3 (also known as ERK1 and ERK2) Gene Name: MAPK1/MAPK3 UniProt ID: P28482/P27361 ID: 5594/5595
- FOS: symbol S_53; in cytosol; initial 0; levels 0-1. FBJ murine osteosarcoma viral oncogene homolog Gene Name: FOS UniProt ID: P01100 Gene ID: 2353
- SMAC: symbol S_54; in cytosol; initial 0; levels 0-1. diablo, IAP-binding mitochondrial protein Gene Name: DIABLO UniProt ID: Q9NR28 Gene ID: 56616
- STAT3: symbol S_55; in cytosol; initial 0; levels 0-1. signal transducer and activator of transcription 3 (acute-phase response factor) Gene Name: STAT3 UniProt ID: P40763 Gene ID: 6774
- PP2A: symbol S_56; in cytosol; initial 0; levels 0-1. protein phosphatase 2, catalytic subunit, alpha isoform / protein phosphatase 2, catalytic subunit, beta isozyme Gene Name: PPP2CA/PPP2CB UniProt ID: P67775/ P62714 Gene ID: 5515/5516
- P21: symbol S_57; in cytosol; initial 0; levels 0-1. cyclin-dependent kinase inhibitor 1A (p21, Cip1) Gene Name: CDKN1A UniProt ID: P38936 Gene ID: 1026
- TGFB: symbol S_58; in cytosol; initial 0; levels 0-1. transforming growth factor, beta 1 / transforming growth factor, beta 2 Gene Name: TGFB1/TGFB2 UniProt ID: P01137 Gene ID: 7040/7042
- IL12: symbol S_59; in cytosol; initial 0; levels 0-1. interleukin 12A Gene Name: IL12A UniProt ID: P29460 Gene ID: 3592
- TNFA: symbol S_60; in cytosol; initial 0; levels 0-1. tumor necrosis factor Gene Name: TNF UniProt ID: P01375 Gene ID: 7124
- TH1: symbol S_61; in cytosol; initial 0; levels 0-1. type 1 T helper cells
- IL4: symbol S_62; in cytosol; initial 0; levels 0-1. interleukin 4 Gene Name: IL4 UniProt ID: P24394 Gene ID: 3565
- TREG: symbol S_63; in cytosol; initial 0; levels 0-1. regulatory T cells
- DC: symbol S_64; in cytosol; initial 0; levels 0-1. dendritic cells
- S1P: symbol S_65; in cytosol; initial 0; levels 0-1. Sphingosine-1-phosphate
- GP130: symbol S_67; in cytosol; initial 0; levels 0-1. interleukin 6 signal transducer (gp130, oncostatin M receptor) Gene Name: IL6ST UniProt ID: P40189 Gene ID: 3572
- MAC: symbol S_68; in cytosol; initial 0; levels 0-1. macrophages
- SPHK1: symbol S_69; in cytosol; initial 0; levels 0-1. sphingosine kinase 1 Gene Name: SPHK1 UiProt ID: Q9NYA1
- ATM: symbol S_70; in cytosol; initial 0; levels 0-1. ataxia telangiectasia mutated Gene Name: ATM UniProt ID: Q13315 Gene ID: 472

Logical rules
- SMASE: level 1 if S_18 = 1 or S_12 = 1; otherwise 0
   inputs: FADD  (activates), P53 (activates)
   P53 activates SMASE. FADD activates SMASE.
- FAS: level 1 if S_27 = 1; otherwise 0
   inputs: CTL (activates)
   CTL activates FAS.
- GSK3B: level 1 if not (S_42 = 1 or S_33 = 1); otherwise 0
   inputs: AKT (inhibits), EP2 (inhibits)
   EP2 inhibits GSK3B. AKT inhibits GSK3B.
- ROS: level 1 if S_15 = 1 and not (S_17 = 1); otherwise 0
   inputs: SOD (inhibits), TNFR (activates)
   TNFR activates ROS. SOD inhibits ROS production.
- ASK1: level 1 if S_4 = 1 and not (S_57 = 1); otherwise 0
   inputs: ROS (activates), P21 (inhibits)
   ROS activates ASK1. P21 inhibits ASK1.
- JNK: level 1 if S_34 = 1 or S_5 = 1; otherwise 0
   inputs: ASK1 (activates), MEKK1 (activates)
   ASK1 activates JNK. MEKK1 activates JNK.
- Proliferation: level 1 if S_30 = 1 and S_53 = 1 and not (S_57 = 1 or S_35 = 1); otherwise 0
   inputs: CASP3 (inhibits), CYCLIND1 (activates), FOS (activates), P21 (inhibits)
   CYCLIND1 activates Proliferation. CASP3 inhibits Proliferation. FOS activates Proliferation. P21 inhibits Proliferation.
- BCL2: level 1 if S_46 = 1 and not (S_12 = 1 or S_56 = 1) or S_55 = 1 and not (S_12 = 1 or S_56 = 1); otherwise 0
   inputs: STAT3 (activates), NFKB (activates), PP2A (inhibits), P53 (inhibits)
   PP2A inhibits BCL2. NFKB activates BCL2. BCL2 inhibits P53. STAT3 activates BCL2.
- MDM2: level 1 if S_12 = 1 and S_42 = 1 and not (S_3 = 1 or S_70 = 1); otherwise 0
   inputs: AKT (activates), GSK3B (inhibits), ATM (inhibits), P53 (activates)
   ATM inhibits MDM2. P53 in conjunction with AKT activates MDM2. GSK3B inhibits MDM2.
- CASP9: level 1 if S_28 = 1 and not (S_36 = 1 or S_57 = 1); otherwise 0
   inputs: IAP (inhibits), P21 (inhibits), CYTC (activates)
   CYTC activates CASP9. P21 inhibits CASP9. IAP inhibits CASP9.
- BAX: level 1 if S_29 = 1 and S_56 = 1 and not (S_42 = 1) or S_12 = 1 and S_56 = 1 and not (S_42 = 1); otherwise 0
   inputs: AKT (inhibits), TBID (activates), PP2A (activates), P53 (activates)
   P53 activates BAX. PP2A activates BAX. AKT inhibits BAX. TBID activates BAX.
- P53: level 1 if S_70 = 1 and not (S_9 = 1) or S_22 = 1 and not (S_9 = 1) or S_6 = 1 and not (S_9 = 1); otherwise 0
   inputs: PTEN (activates), MDM2 (inhibits), ATM (activates), JNK (activates)
   PTEN activates P53. ATM activates P53. JNK activates P53. MDM2 inhibits P53.
- CCL2: level 1 if S_46 = 1; otherwise 0
   inputs: NFKB (activates)
   NFKB activates CCL2.
- IKB: level 1 if not (S_19 = 1); otherwise 0
   inputs: IKK (inhibits)
   IKK inhibits IKB.
- TNFR: level 1 if S_60 = 1; otherwise 0
   inputs: TNFA (activates)
   TNFA activates TNFR.
- COX2: level 1 if S_15 = 1 and S_65 = 1; otherwise 0
   inputs: S1P (activates), TNFR (activates)
   TNFR in conjunction with S1P activates COX2.
- SOD: level 1 if S_46 = 1 or S_55 = 1; otherwise 0
   inputs: STAT3 (activates), NFKB (activates)
   NFKB activates SOD. STAT3 activates SOD.
- FADD : level 1 if S_15 = 1 or S_2 = 1; otherwise 0
   inputs: FAS (activates), TNFR (activates)
   FAS activates FADD. TNFR activates FADD.
- IKK: level 1 if S_15 = 1 and S_65 = 1 or S_42 = 1; otherwise 0
   inputs: S1P (activates), AKT (activates), TNFR (activates)
   TNFR in conjunction with SIP activates IKK. AKT activates IKK.
- IL6: level 1 if S_46 = 1 or S_68 = 1 or S_64 = 1; otherwise 0
   inputs: MAC (activates), DC (activates), NFKB (activates)
   IL6 is activated by NFKB. IL6 is activated by MAC. IL6 is activated by DC.
- IL10: level 1 if S_63 = 1 or S_48 = 1; otherwise 0
   inputs: TH2 (activates), TREG (activates)
   TREG activates IL10. TH2 aactivates IL10.
- PTEN: level 1 if S_12 = 1 and not (S_38 = 1 or S_46 = 1); otherwise 0
   inputs: NFKB (inhibits), JUN (inhibits), P53 (activates)
   PTEN is positively regulated by P53 and negatively regulated by JUN and NFKB.
- MEK: level 1 if S_4 = 1 or S_25 = 1; otherwise 0
   inputs: ROS (activates), RAF (activates)
   ROS activates MEK. RAS activates MEK.
- MOMP: level 1 if S_11 = 1 and not (S_8 = 1) or S_29 = 1 and not (S_8 = 1) or S_45 = 1 and not (S_8 = 1); otherwise 0
   inputs: BCL2 (inhibits), CERAMIDE (activates), TBID (activates), BAX (activates)
   BAX activates MOMP. CERAMIDE activates MOMP. TBID activates MOMP. BCL2 inhibits MOMP.
- RAF: level 1 if S_32 = 1 or S_45 = 1; otherwise 0
   inputs: CERAMIDE (activates), RAS (activates)
   CERAMIDE activates RAF. RAS activates RAF.
- IFNG: level 1 if S_27 = 1 or S_61 = 1; otherwise 0
   inputs: CTL (activates), TH1 (activates)
   TH1 activates IFNG. CTL activates IFNG.
- CTL: level 1 if S_26 = 1 and not (S_58 = 1); otherwise 0
   inputs: IFNG (activates), TGFB (inhibits)
   IFNG acivates CTL. TGFB inhibits CTL.
- CYTC: level 1 if S_24 = 1; otherwise 0
   inputs: MOMP (activates)
   MOMP activates CYTC.
- TBID: level 1 if S_49 = 1 and not (S_8 = 1); otherwise 0
   inputs: CASP8 (activates), BCL2 (inhibits)
   CASP8 activates TBID. BCL2 inhibits TBID.
- CYCLIND1: level 1 if S_55 = 1 and not (S_3 = 1) or S_38 = 1 and not (S_3 = 1) or S_39 = 1 and not (S_3 = 1); otherwise 0
   inputs: STAT3 (activates), GSK3B (inhibits), JUN (activates), BCATENIN (activates)
   STAT3 activates CYCLIND1. GSK3B inhibits CYCLIND1. BCATENIN activates CYCLIND1. JUN activates CYCLIND1.
- PI3K: level 1 if S_33 = 1 and not (S_22 = 1) or S_32 = 1 and not (S_22 = 1); otherwise 0
   inputs: PTEN (inhibits), EP2 (activates), RAS (activates)
   EP2 activates PI3K. PTEN inhibits PI3K. RAS activates PI3K.
- RAS: level 1 if S_67 = 1 or S_33 = 1; otherwise 0
   inputs: EP2 (activates), GP130 (activates)
   EP2 activates RAS. GP130 activates RAS.
- EP2: level 1 if S_51 = 1; otherwise 0
   inputs: PGE2 (activates)
   PGE2 activates EP2.
- MEKK1: level 1 if S_44 = 1 or S_45 = 1 or S_15 = 1; otherwise 0
   inputs: TGFR (activates), CERAMIDE (activates), TNFR (activates)
   CERAMIDE activates MEKK1. TGFR activates MEKK1. TNFR activates MEKK1.
- CASP3: level 1 if S_49 = 1 and not (S_36 = 1) or S_10 = 1 and not (S_36 = 1); otherwise 0
   inputs: CASP8 (activates), IAP (inhibits), CASP9 (activates)
   CASP9 activates CASP3. CASP8 activates CASP3. IAP inhibits CASP3.
- IAP: level 1 if S_55 = 1 and not (S_54 = 1) or S_46 = 1 and not (S_54 = 1); otherwise 0
   inputs: STAT3 (activates), SMAC (inhibits), NFKB (activates)
   NFKB activates IAP. SMAC inhibits IAP. STAT3 activates IAP.
- SMAD7: level 1 if S_41 = 1 or S_46 = 1; otherwise 0
   inputs: SMAD (activates), NFKB (activates)
   SMAD activates SMAD7. NFKB activates SMAD7.
- JUN: level 1 if S_39 = 1 and S_6 = 1 and not (S_3 = 1) or S_52 = 1 and S_6 = 1 and not (S_3 = 1); otherwise 0
   inputs: GSK3B (inhibits), JNK (activates), BCATENIN (activates), ERK (activates)
   ERK in conjunction with JNK activates JUN. GSK3B inhibits JUN. BCATENIN in conjunction with JNK activates JUN.
- BCATENIN: level 1 if not (S_66 = 1 and S_3 = 1); otherwise 0
   inputs: GSK3B (activates), APC (inhibits)
   APC with GSK3B inhibits BCATENIN.
- JAK: level 1 if S_67 = 1 and not (S_50 = 1); otherwise 0
   inputs: SOCS (inhibits), GP130 (activates)
   GP130 activates JAK. SOCS inhibits JAK.
- SMAD: level 1 if S_44 = 1 and not (S_38 = 1); otherwise 0
   inputs: TGFR (activates), JUN (inhibits)
   TGFR activates SMAD. JUN inhibits SMAD.
- AKT: level 1 if S_31 = 1 and not (S_56 = 1 or S_35 = 1); otherwise 0
   inputs: CASP3 (inhibits), PI3K (activates), PP2A (inhibits)
   PI3K activates AKT. PP2A inactivates AKT. CASP3 inhibits AKT.
- CFLIP: level 1 if S_46 = 1; otherwise 0
   inputs: NFKB (activates)
   NFKB activates CFLIP.
- TGFR: level 1 if S_58 = 1 and not (S_37 = 1); otherwise 0
   inputs: SMAD7 (inhibits), TGFB (activates)
   TGFB activates TGFR. SMAD7 inhibits TGFR.
- CERAMIDE: level 1 if S_1 = 1 and not (S_69 = 1); otherwise 0
   inputs: SMASE (activates), SPHK1 (inhibits)
   SMASE activates CERAMIDE. SPHK1 inhibits CERAMIDE.
- NFKB: level 1 if not (S_14 = 1); otherwise 0
   inputs: IKB (inhibits)
   IKB inhibits NFKB.
- Apoptosis: level 1 if S_35 = 1; otherwise 0
   inputs: CASP3 (activates)
   CASP3 activates apoptosis.
- TH2: level 1 if S_62 = 1 and not (S_58 = 1 or S_26 = 1); otherwise 0
   inputs: IL4 (activates), IFNG (inhibits), TGFB (inhibits)
   TH2 cells are inhibited by IFNG. IL4 activates TH2 cells. TGFB inhibits TH2 cells.
- CASP8: level 1 if S_18 = 1 and not (S_43 = 1 or S_57 = 1); otherwise 0
   inputs: P21 (inhibits), CFLIP (inhibits), FADD  (activates)
   FADD activates CASP8. P21 inhibits CASP8. CLIP inhibits CASP8.
- SOCS: level 1 if S_55 = 1; otherwise 0
   inputs: STAT3 (activates)
   STAT3 activates SOCS.
- PGE2: level 1 if S_16 = 1; otherwise 0
   inputs: COX2 (activates)
   COC2 activates PGE2.
- ERK: level 1 if S_23 = 1; otherwise 0
   inputs: MEK (activates)
   MEK activates ERK.
- FOS: level 1 if S_52 = 1; otherwise 0
   inputs: ERK (activates)
   ERK activates FOS.
- SMAC: level 1 if S_24 = 1; otherwise 0
   inputs: MOMP (activates)
   MOMP activates SMAC.
- STAT3: level 1 if S_40 = 1; otherwise 0
   inputs: JAK (activates)
   JAK actiavates STAT3.
- PP2A: level 1 if S_45 = 1 and not (S_42 = 1); otherwise 0
   inputs: CERAMIDE (activates), AKT (inhibits)
   CERAMIDE activates PP2A. AKt inhibits PP2A.
- P21: level 1 if S_12 = 1 and not (S_35 = 1 or S_3 = 1) or S_41 = 1 and not (S_35 = 1 or S_3 = 1); otherwise 0
   inputs: CASP3 (inhibits), SMAD (activates), GSK3B (inhibits), P53 (activates)
   CASP3 inhibits P21. SMAD activates p21. GSK3B inhibits P21. P53 activates P21.
- TGFB: level 1 if S_63 = 1; otherwise 0
   inputs: TREG (activates)
   TGFB is secreted by TREG.
- IL12: level 1 if S_64 = 1 or S_68 = 1; otherwise 0
   inputs: MAC (activates), DC (activates)
   DC activatess IL12. MAC activates IL12.
- TNFA: level 1 if S_68 = 1; otherwise 0
   inputs: MAC (activates)
   TNFA activates macrophages.
- TH1: level 1 if S_59 = 1 and not (S_21 = 1 or S_58 = 1 or S_62 = 1) or S_26 = 1 and not (S_21 = 1 or S_58 = 1 or S_62 = 1); otherwise 0
   inputs: IL4 (inhibits), IL10 (inhibits), IFNG (activates), TGFB (inhibits), IL12 (activates)
   IL12 activates TH1. TGFB inhibits TH1. TH1 is inhibited by IL10 and IL4. IFNG activates TH1.
- IL4: level 1 if S_48 = 1 or S_64 = 1; otherwise 0
   inputs: DC (activates), TH2 (activates)
   DC activates IL4. TH2 activates IL4.
- TREG: level 1 if S_64 = 1 and not (S_20 = 1) or S_21 = 1 and not (S_20 = 1); otherwise 0
   inputs: DC (activates), IL10 (activates), IL6 (inhibits)
   DC activates TREG. IL6 inhibits TREG. IL10 activates TREG.
- DC: level 1 if S_60 = 1 and not (S_21 = 1) or S_13 = 1 and not (S_21 = 1); otherwise 0
   inputs: CCL2 (activates), IL10 (inhibits), TNFA (activates)
   IL10 inhibits DC. TNFA activates DC. CCL2 activates DC.
- S1P: level 1 if S_69 = 1; otherwise 0
   inputs: SPHK1 (activates)
   SPHK1 activates S1P.
- GP130: level 1 if S_20 = 1; otherwise 0
   inputs: IL6 (activates)
   IL6 activates GP130.
- MAC: level 1 if S_13 = 1 and not (S_21 = 1) or S_26 = 1 and not (S_21 = 1); otherwise 0
   inputs: CCL2 (activates), IL10 (inhibits), IFNG (activates)
   IFNG activates MAC. IL10 inhibits MAC. CCL2 activates MAC.
- SPHK1: level 1 if S_52 = 1 or S_15 = 1; otherwise 0
   inputs: TNFR (activates), ERK (activates)
   TNFR and ERK activate SPHK1.
- ATM: level 1 if S_4 = 1; otherwise 0
   inputs: ROS (activates)
   ROS activates ATM.